# Presenilin ER Ca2+ Leak Channel (Presenilin)
Organism: Homo sapiens
Source: TCDB, family

Members (5):
1. A8K546, HM13, PSEN1, PSEN2, SPPL2A